mst1 (ZFIN:ZDB-GENE-020806-3)
GO-CAM causal activity model. Organism: Danio rerio.

Annotated activities:
- mst1 acts causally upstream of or within bone mineralization [PMID 22787265]
- mst1 acts causally upstream of or within inflammatory response [PMID 25353089]